MNXR206316: reaction in the MetaNetX namespace

Reaction: [3-[2-Aminoethoxy(hydroxy)phosphoryl]oxy-2-hydroxypropyl] octadeca-9,12-dienoate + H2O = phosphatidate(2-) + N-(9Z,12Z-octadecadienoyl)-ethanolamine
Not balanced or not checked.

The same reaction in each source database:
- VMH PELINETH: Water + 1-Linoleoylglycerophosphoethanolamine (Delta 9,12) => phosphatidate(2-) + Linoleoyl Ethanolamide
